Organism: Cryptococcus deneoformans (strain JEC21 / ATCC MYA-565) (Cryptococcus neoformans var. neoformans serotype D)

Sub-pathway: L-alanine and anthranilate from L-kynurenine
Step 1 of 1: Kynureninase, gene BNA5 (CNC03980), UniProt P0CO52, EC 3.7.1.3
  L-kynurenine + H2O = anthranilate + L-alanine + H(+) [RHEA:16813]
  3-hydroxy-L-kynurenine + H2O = 3-hydroxyanthranilate + L-alanine + H(+) [RHEA:25143]
  Cofactors: pyridoxal 5'-phosphate
  Location: Cytoplasm
  Evidence for the pathway: by sequence model

Pathway: L-kynurenine degradation (amino-acid degradation) in Cryptococcus deneoformans (strain JEC21 / ATCC MYA-565) (Cryptococcus neoformans var. neoformans serotype D).
